Reaction: H(+) (MNXM1) + hydrocodone (MNXM738303) + NADPH (MNXM738702) = NADP(+) (MNXM5) + dihydrocodeine (MNXM727525)
Mass and charge balanced.
Compounds:
- H(+) (MNXM1; mnx:PROTON), H, charge 1, SMILES [H+]
- hydrocodone (MNXM738303; chebi:5779), C18H21NO3, charge 0, SMILES COC1=C2O[C@H]3C(=O)CC[C@H]4[C@H]5CC(=C2[C@@]34CCN5C)C=C1
- NADPH (MNXM738702; chebi:57783), C21H26N7O17P3, charge -4, SMILES NC(=O)C1=CN([C@@H]2O[C@H](COP(=O)([O-])OP(=O)([O-])OC[C@H]3O[C@@H](N4C=NC5=C4N=CN=C5N)[C@H](OP(=O)([O-])[O-])[C@@H]3O)[C@@H](O)[C@H]2O)C=CC1
- NADP(+) (MNXM5; chebi:58349), C21H25N7O17P3, charge -3, SMILES NC(=O)C1=CC=C[N+]([C@@H]2O[C@H](COP(=O)([O-])OP(=O)([O-])OC[C@H]3O[C@@H](N4C=NC5=C4N=CN=C5N)[C@H](OP(=O)([O-])[O-])[C@@H]3O)[C@@H](O)[C@H]2O)=C1
- dihydrocodeine (MNXM727525; chebi:135276), C18H23NO3, charge 0, SMILES COC1=CC=C2C[C@@H]3[C@@H]4CC[C@H](O)[C@@H]5OC1=C2[C@]45CCN3C

The same reaction in each source database:
- SABIO-RK: NADP+ + Dihydrocodeine = H+ + NADPH + Hydrocodone

Names: morphine 6-dehydrogenase
EC numbers: 1.1.1.218 (morphine 6-dehydrogenase)
Source identifiers: SABIO-RK 10041
MetaNetX MNXR129385
